sintGEM: Porphyrin and chlorophyll metabolism
Organism: Sungouiella intermedia
14 reactions and 13 genes.

1. 5-aminolevulinate synthase (r_0081), EC 2.3.1.37
   H+ + L-glycine + succinyl-CoA => 5-aminolevulinate + CO2 + CoA  (mitochondrion)
   Genes: YDR232W [Seq_4297]

2. glutamyl-tRNA synthetase (r_0479), EC 6.1.1.17
   ATP + L-glutamate + tRNA(Glu) => AMP + diphosphate + Glu-tRNA(Glu)  (cytoplasm)
   Genes: YGL245W [Seq_4520]

3. glutamyl-tRNA synthetase (r_0480), EC 6.1.1.17
   ATP + L-glutamate + tRNA(Glu) => AMP + diphosphate + Glu-tRNA(Glu)  (mitochondrion)
   Genes: YOL033W [Seq_854]
   Evidence: PMID 7607232

4. porphobilinogen synthase (r_0935), EC 4.2.1.24
   2 5-aminolevulinate => H+ + 2 H2O + porphobilinogen  (cytoplasm)
   Genes: YGL040C [Seq_1584]

5. hydroxymethylbilane synthase (r_0557), EC 2.5.1.61
   H2O + 4 porphobilinogen => 4 ammonium + preuroporphyrinogen  (cytoplasm)
   Genes: YDL205C [Seq_3914]

6. uroporphyrinogen-III synthase (r_1083), EC 4.2.1.75
   preuroporphyrinogen => H2O + uroporphyrinogen III  (cytoplasm)
   Genes: YOR278W [Seq_368]

7. uroporphyrinogen decarboxylase (uroporphyrinogen III) (r_1081), EC 4.1.1.37
   4 H+ + uroporphyrinogen III => 4 CO2 + coproporphyrinogen III  (cytoplasm)
   Genes: YDR047W [Seq_5076]

8. coproporphyrinogen oxidase (O2 required) (r_0304), EC 1.3.3.3
   coproporphyrinogen III + 2 H+ + oxygen => 2 CO2 + 2 H2O + protoporphyrinogen  (cytoplasm)
   Genes: YDR044W [Seq_556]

9. uroporphyrinogen methyltransferase (r_1082), EC 2.1.1.107
   2 S-adenosyl-L-methionine + uroporphyrinogen III => H+ + precorrin-2 + 2 S-adenosyl-L-homocysteine  (cytoplasm)
   Genes: YKR069W [Seq_2443]

10. sirohydrochlorin dehydrogenase (r_0998), EC 1.3.1.76, 4.99.1.4
   NAD + precorrin-2 => H+ + NADH + sirohydrochlorin  (cytoplasm)
   Genes: YBR213W [Seq_1403]
   Evidence: PMID 11980703

11. sirohydrochlorin ferrochetalase (r_0999), EC 1.3.1.76, 4.99.1.4
   iron(2+) + sirohydrochlorin => 3 H+ + siroheme  (cytoplasm)
   Genes: YBR213W [Seq_1403]
   Evidence: PMID 11980703

12. protoporphyrinogen oxidase (r_0942), EC 1.3.3.4
   3 oxygen + 2 protoporphyrinogen => 6 H2O + 2 protoporphyrin  (mitochondrion)
   Genes: YER014W [Seq_4471] or YER014W [Seq_576]

13. ferrochelatase (r_0436), EC 4.99.1.1
   iron(2+) + protoporphyrin => ferroheme b + 2 H+  (mitochondrion)
   Genes: YOR176W [Seq_3702]

14. Heme O synthase (r_0531), EC 2.5.1.-
   farnesyl diphosphate + ferroheme b + H2O => diphosphate + heme o  (mitochondrion)
   Genes: YPL172C [Seq_4038]
   Evidence: PMID 11788607